# HNRNPA1
Type: protein
Organism: Homo sapiens
Identifier: P09651
Protein name: Heterogeneous nuclear ribonucleoprotein A1

Targets:
- HNRNPA1 up-regulates Alternative_Splicing_Regulation (phenotype) (indirect). PMID 17371836
- HNRNPA1 increases the expression of TRA2B by transcriptional regulation. PMID 31311954